Mercuric Chloride
Daphnia magna, Comparative Toxicogenomics Database, MeSH D008627

Mercuric Chloride results in increased activity of protein:
- G6PD, GLYP, IDH, PYK (PMID 11222031)
